MNXR153372: 6-deoxy-5-ketomannitol 1-phosphate:L-aspartate semialdehyde ligase

Reaction: D-glyceraldehyde 3-phosphate + 3,7-dideoxy-D-threo-hepto-2-amino-6-ulosonate = L-aspartate 4-semialdehyde + 6-deoxy-5-ketomannitol 1-phosphate
Not balanced or not checked.
Compounds:
- D-glyceraldehyde 3-phosphate (MNXM1372045; chebi:59776), C3H5O6P, charge -2, SMILES O=C[C@H](O)COP(=O)([O-])[O-]
- 3,7-dideoxy-D-threo-hepto-2-amino-6-ulosonate (MNXM6780; biggM:dohau)
- L-aspartate 4-semialdehyde (MNXM361; chebi:537519), C4H7NO3, charge 0, SMILES [NH3+][C@@H](CC=O)C(=O)[O-]
- 6-deoxy-5-ketomannitol 1-phosphate (MNXM6948; biggM:dkmp)

The same reaction in each source database:
- ModelSEED rxn10495 (6-deoxy-5-ketomannitol 1-phosphate:L-aspartate semialdehyde ligase; DKMPASPL): L-Aspartate4-semialdehyde + 6-deoxy-5-ketomannitol 1-phosphate = Glyceraldehyde3-phosphate + 3,7-dideoxy-D-threo-hepto-2-amino-6-ulosonate
